Innate immunity signaling pathways by bacterial pathogens
How to rewire the host cell: A home improvement guide for intracellular bacteria. Elias Cornejo, et al. J Cell Biol. 2017 Dec 4;216(12):3931-3948. PMC5716269, F1

Modulation of innate immunity signaling pathways by bacterial pathogens. (A) Stimulation of PRRs by PAMPs activates a MAPK signaling cascade. (B) PRR activation also releases NF-κB from its inhibitor, IκB, which allows NF-κB to translocate to the nucleus and induce the expression of proinflammatory cytokines. (C) STING, a major regulator of the CSP that is anchored to the ER, is activated by cyclic dinucleotides cGAMP produced by DNA sensing from cGAS as well as secreted c-di-AMP produced by bacteria. Activation of the STING/TBK1/IRF3 pathway leads to a type I IFN response. (D) Posttranslational modifications to histones by bacterial pathogens. Bacterial effectors can inhibit host-mediated histone modifications by indirectly causing the reversal of these modifications. Bacterial effectors can also directly modify histones. H, histones; red, inhibitory histone modifications; green, activating histone modifications; black, pathogen effector protein; italics, pathogen. Histone modifications: phosphorylation (p), acetylation (ac), methylation (me), dimethylation (me2), and trimethylation (me3). Bacteria or secreted bacterial effectors can either inhibit (red) or activate (green) these innate immune signaling pathways.

Automatic matches of the figure's words to Mus musculus gene names (unchecked): Cgas, Tbk1, Irf3, H1, H3
